Organism: Homo sapiens
Location: Melanosome; Single-pass type II membrane protein; Apical cell membrane
General function: Involved in catalytic activity
Specific function: Required for the function of light chain amino-acid transporters. Involved in sodium-independent, high-affinity transport of large neutral amino acids such as phenylalanine, tyrosine, leucine, arginine and tryptophan. Involved in guiding and targeting of LAT1 and LAT2 to the plasma membrane. When associated with SLC7A6 or SLC7A7 acts as an arginine/glutamine exchanger, following an antiport mechanism for amino acid transport, influencing arginine release in exchange for extracellular amino acids. Plays a role in nitric oxide synthesis in human umbilical vein endothelial cells (HUVECs) via transport of L-arginine. Required for normal and neoplastic cell growth. When associated with SLC7A5/LAT1, is also involved in the transport of L-DOPA across the blood-brain barrier, and that of thyroid hormones triiodothyronine (T3) and thyroxine (T4) across the cell membrane in tissues such as placenta. Involved in the uptake of methylmercury (MeHg) when administered as the L-cysteine or D,L-homocysteine complexes, and hence plays a role in metal ion homeostasis and toxicity. When associated with SLC7A5 or SLC7A8, involved in the cellular activity of small molecular weight nitrosothiols, via the stereoselective transport of L- nitrosocysteine (L-CNSO) across the transmembrane. Together with ICAM1, regulates the transport activity LAT2 in polarized intestinal cells, by generating and delivering intracellular signals. When associated with SLC7A5, plays an important role in transporting L-leucine from the circulating blood to the retina across the inner blood-retinal barrier
Domains: Alpha-amylase (PF00128)

Pathways:
Amiloride Action Pathway (SMP00133); Bendroflumethiazide Action Pathway (SMP00090); Blue diaper syndrome (SMP00583); Bumetanide Action Pathway (SMP00088); Chlorothiazide Action Pathway (SMP00078); Chlorthalidone Action Pathway (SMP00122); Cyclothiazide Action Pathway (SMP00103); Cystinuria (SMP00723); Eplerenone Action Pathway (SMP00135); Ethacrynic Acid Action Pathway (SMP00097); Furosemide Action Pathway (SMP00115); Glucose Transporter Defect (SGLT2) (SMP00184); Hartnup Disorder (SMP00189); Hydrochlorothiazide Action Pathway (SMP00100); Hydroflumethiazide Action Pathway (SMP00108); Iminoglycinuria (SMP00193); Indapamide Action Pathway (SMP00110); Kidney Function (SMP00483); Lysinuric Protein Intolerance (SMP00197); Lysinuric protein intolerance (LPI) (SMP00585); Methyclothiazide Action Pathway (SMP00081); Metolazone Action Pathway (SMP00105); Polythiazide Action Pathway (SMP00080); Quinethazone Action Pathway (SMP00091); Spironolactone Action Pathway (SMP00134); Torsemide Action Pathway (SMP00118); Triamterene Action Pathway (SMP00132); Trichlormethiazide Action Pathway (SMP00121)

Associated metabolites:
Calcium; Sodium; L-Dopa; Thyroxine; L-Cysteine; L-Leucine; L-Arginine

Gene Ontology:
Function: cation binding; binding; catalytic activity; ion binding
Process: carbohydrate metabolic process; primary metabolic process; metabolic process

References:
PMID 19159218, PMID 19349973, PMID 15489334, PMID 19690332, PMID 17081983, PMID 17081065, PMID 16554811, PMID 16335952, PMID 18781797, PMID 12270127, PMID 12754519, PMID 11840567, PMID 11311135, PMID 12117417, PMID 12716892, PMID 15769744, PMID 9829974, PMID 9878049, PMID 14603368, PMID 3476959, PMID 3036867, PMID 3480538, PMID 3265470, PMID 11557028, PMID 9751058, PMID 10903140, PMID 11389679, PMID 11696247, PMID 11564694, PMID 11742812, PMID 12225859, PMID 15980244, PMID 16496379, PMID 19065266, PMID 17724034

Protein: 4F2 cell-surface antigen heavy chain (gene SLC3A2, UniProt P08195, HMDBP03090, locus 11q13); also called 4F2 heavy chain antigen, 4F2hc, CD98 antigen, Lymphocyte activation antigen 4F2 large subunit